DAXX (Homo sapiens): relations recorded in Comparative Toxicogenomics Database
This database curates links between chemicals and genes. Its gene-to-gene pairs are inferred by rule, often only because both genes are linked to the same chemical, so the cited papers may not show a direct effect.

DAXX has its expression controlled by PPARA [PMID 19710929].
DAXX has its state changed by ABCC1 [PMID 12018890, 17081986, 19690170, 23052202]; AGL [PMID 14505347, 24700805]; AHR [PMID 8738555, 14505347]; ALDH1A1 [PMID 19690170, 27793605]; ALDH1A2 [PMID 10862743, 12547725, 16166285, 16368932, 16818722, 16982809 and 4 more]; ALDH1A3 [PMID 16207763, 16836633, 17473173, 17526768, 18831967, 19690170 and 1 more]; AQP9 [PMID 15336539, 16968895, 17081986, 19100828, 19690170, 23563754 and 1 more]; BCL2 [PMID 19631782]; CSF3 [PMID 17081986, 19690170, 22940758]; CYP26A1 [PMID 18059332, 19690170]; CYP26B1 [PMID 19690170, 29379198]; DEK [PMID 14505347, 28558019]; ESR1 [PMID 14505347, 31520823]; FAM66C [PMID 14505347, 34418280]; FGF21 [PMID 14505347, 15902306]; G3BP1 [PMID 14505347, 35945655]; HCAR2 [PMID 16386710, 19690170]; HCAR3 [PMID 16386710, 19690170]; HMOX1 [PMID 19690170, 21660147]; HNF1B [PMID 14505347, 32623698]; IGF1 [PMID 14505347, 29330302]; INS [PMID 3511099, 7956951, 8725009, 8895337, 9589670, 11162573 and 20 more]; KCND2 [PMID 14505347, 34418280]; LPL [PMID 14505347, 20628023]; MIR23B [PMID 14505347, 34418280].
DAXX has its state changed by NAT2 [PMID 14505347]; NR0B2 [PMID 14505347, 22062806]; NR1I2 [PMID 14505347, 24204015, 26616219]; NUPR1 [PMID 14505347, 16822955]; OGA; PKM [PMID 14505347, 22574221]; PON2 [PMID 14505347, 16185677]; PPARA [PMID 14505347, 20404010]; PPARG [PMID 14505347, 19690170, 32623698]; PTGDS [PMID 16386710, 19690170]; PTGS1 [PMID 16386710, 19690170]; RBP4 [PMID 14505347, 31228551]; RDH10 [PMID 16982809, 19690170]; RETN [PMID 14505347, 14671216]; RNASEL [PMID 14505347, 24651439]; SDR16C5 [PMID 19690170, 27793605]; SGK2 [PMID 14505347, 24204015]; SLC2A1 [PMID 14505347, 17064664, 17081986, 19690170, 21265952, 23615963]; SLC5A1 [PMID 14505347, 23927891]; TNF [PMID 7956951, 14505347, 20943792]; YWHAZ [PMID 14505347, 35945655].
DAXX is affected by 2-palmitoylglycerol [PMID 37199045]; Aluminum [PMID 16308480]; Arsenic [PMID 25304211]; Arsenic Trioxide [PMID 17081986, 19690170]; FR900359 [PMID 37730182]; FREE Fe [PMID 16308480]; Glucose [PMID 14505347]; Iron [PMID 16308480]; N(alpha)-methyl-L-tryptophan [PMID 31054353]; N-methyl-4-phenylpyridinium [PMID 25234470]; Resveratrol [PMID 12002526, 19631782]; acrolein [PMID 32699268, 32845096]; all-trans-retinoic acid [PMID 19690170]; alpha-pinene [PMID 32699268]; aluminium sulfate (anhydrous) [PMID 15961160]; antimycin A [PMID 33512557]; aristolochic acid A [PMID 33212167]; azoxystrobin [PMID 33512557]; bendamustine [PMID 12948851]; benzo[a]pyrene [PMID 27901495]; bisphenol A [PMID 31601247]; bisphenol F [PMID 31601247]; caffeine [PMID 35688186]; cladribine [PMID 12948851]; coumarin [PMID 35688186].
DAXX is affected by crocidolite asbestos [PMID 17331233]; curcumin [PMID 16101141]; cyclosporin A [PMID 22147139, 27989131]; deguelin [PMID 33512557]; diazinon [PMID 22964155]; dicrotophos [PMID 28302478]; disodium selenite [PMID 16705456]; doxorubicin [PMID 29803840]; ellagic acid [PMID 12002526]; enzyme inhibitor [PMID 23301498]; fenpyroximate [PMID 33512557]; fulvestrant [PMID 31601247]; ivermectin [PMID 32959892]; leflunomide [PMID 28988120]; oxybenzone [PMID 34523531]; ozone [PMID 32699268, 32845096]; paracetamol [PMID 21420995, 33387578]; picoxystrobin [PMID 33512557]; pirinixic acid [PMID 19710929]; quercetin [PMID 35688186]; raloxifene hydrochloride [PMID 14699072]; rotenone [PMID 33512557]; sodium arsenite [PMID 12760830]; tamoxifen [PMID 14699072]; trichostatin A [PMID 28542535].
DAXX is affected by valproic acid [PMID 23179753, 29154799]; volatile organic compound [PMID 32699268]; vorinostat [PMID 19631782].
DAXX is in a complex with CEBPB; MAP3K5; NR3C1; PML; TSC22D3.